A compound

Properties
Formula: C17H27N4O10P2S
Exact mass: 541.0923
Mol weight: 541.43

Reactions
2-Oxoadipate + Thiamin diphosphate <=> this compound + CO2 (R13166, EC 1.2.4.-)
this compound + Enzyme N6-(lipoyl)lysine <=> [Dihydrolipoyllysine-residue succinyltransferase] S-glutaryldihydrolipoyllysine + Thiamin diphosphate (R13167, EC 1.2.4.-)

Pathways
Lysine degradation (map00310)
Lipoic acid metabolism (map00785)

The compound described above: 4-Carboxy-1-hydroxybutyryl-ThPP
KEGG compound C22667

Cross-references
PubChem: 497620026
